GPI ethanolamine phosphate transferase 2/3 subunit F
KEGG ortholog K05287
Symbol: PIGF

Reactions catalysed
  Phosphatidylethanolamine + G00140 <=> 1,2-Diacyl-sn-glycerol + G00141 (R05923)
  Phosphatidylethanolamine + G00141 <=> 1,2-Diacyl-sn-glycerol + G00151 (R05924)
  Phosphatidylethanolamine + G00149 <=> 1,2-Diacyl-sn-glycerol + G13044 (R08107)
  Phosphatidylethanolamine + G13044 <=> 1,2-Diacyl-sn-glycerol + G13152 (R12702)

Pathways
  Glycosylphosphatidylinositol (GPI)-anchor biosynthesis (map00563)
  Metabolic pathways (map01100)

Modules
  GPI-anchor biosynthesis, core oligosaccharide (M00065)

Diseases
  Onychodystrophy, osteodystrophy, impaired intellectual development, and seizures syndrome (H02815)

Genes in model organisms
  Homo sapiens (human): PIGF
  Mus musculus (house mouse): Pigf
  Drosophila melanogaster (fruit fly): PIG-F
  Saccharomyces cerevisiae (budding yeast): GPI11
  Arabidopsis thaliana (thale cress): AT1G16040
  Rattus norvegicus (rat): Pigf
  Danio rerio (zebrafish): pigf
  Oryza sativa japonica (Japanese rice): 4331492

References
  Hong Y et al. Requirement of PIG-F and PIG-O for transferring phosphoethanolamine to the third mannose in glycosylphosphatidylinositol. J Biol Chem 275:20911-9 (2000) doi:10.1074/jbc.M001913200
